Reaction: (9Z)-octadecenoate + acyl carrier protein = Cis-octadec-11-enoyl-[acyl-carrier protein] (n-C18:1) + H2O
Not balanced or not checked.
Compounds:
- (9Z)-octadecenoate (MNXM1364393; chebi:30823), C18H33O2, charge -1, SMILES CCCCCCCC/C=C\CCCCCCCC(=O)[O-]
- acyl carrier protein (named as in the source reaction)
- Cis-octadec-11-enoyl-[acyl-carrier protein] (n-C18:1) (MNXM89950; biggM:octeACP), C29H53N2O8PS*, charge -1, SMILES [*]OP(=O)([O-])OCC(C)(C)C(O)C(=O)NCCC(=O)NCCSC(=O)CCCCCCCCCCCCCCCC=C
- H2O (WATER; mnx:WATER), H2O, charge 0, SMILES [H]O[H]

The same reaction in each source database:
- BiGG: Acyl carrier protein + H+ + Octadecenoate (n-C18:1) = H2O H2O + Cis-octadec-11-enoyl-[acyl-carrier protein] (n-C18:1)

Names: Fatty acyl ACP hydrolase; Oleoyl-[acyl-carrier-protein] hydrolase ((11Z)-n-C18:1); oleoyl-[acyl-carrier-protein] hydrolase
EC numbers: 3.1.2.14 (oleoyl-[acyl-carrier-protein] hydrolase)
Source identifiers: BiGG FA181ACPH, BiGG FA181ACPHi
MetaNetX MNXR99113
